The Mitsugumin 23 (MG23) Family (TC 1.A.74)
===========================================

Transporter Classification Database family. Class 1: Channels/Pores; subclass 1.A: α-Type Channels. 5 transport systems.

1.A.74.1.1  Mitsugumin 23 (MG23) of 243 aas and 5 TMSs, also called TM protein 109 (Venturi et al., 2011). MG23 is a Ca2+ channel protein that is regulated by cytoplasmic Zn2+, and dysregulation of this ion channel plays a role in diastolic sarcoplasmic reticulum Ca2+ homeostasis, promoting leakage from the SR (Reilly-O'Donnell et al. 2017).
  Example: MG23 of Mus musculus (Q3UBX0) [Animals]
  Substrates: calcium(2+), potassium(1+)
  Protein: Tmem109 (Q3UBX0) - Voltage-gated monoatomic cation channel TMEM109 - Mus musculus (Mouse) - 4 TMS - Nucleus outer membrane / Multi-pass membrane protein
  PMIDs: 16141072, 15489334

1.A.74.1.2  Mitsugumin23 (TMEM109) of 243 aas and 5 TMSs (Takeshima et al. 2015).
  Example: Mitsugumin23 of Homo sapiens
  Substrates: calcium(2+), potassium(1+)
  Protein: TMEM109 (Q9BVC6) - Voltage-gated monoatomic cation channel TMEM109 - Homo sapiens (Human) - 5 TMS - Nucleus outer membrane / Multi-pass membrane protein

1.A.74.2.1  Bri3 binding protein, isoform CRA_a
  Example: Bri3 of Mus musculus (Q8BXV2) [Animals]
  Substrates: calcium(2+), potassium(1+)
  Protein: Bri3bp (Q8BXV2) - BRI3-binding protein - Mus musculus (Mouse) - 4 TMS - Mitochondrion outer membrane / Multi-pass membrane protein
  PMIDs: 16141072, 15489334, 17943721

1.A.74.2.2  BRI3 binding protein. Plays a role in tumorigenesis. BRI3 is a member of the BRI gene family that includes the familial British and Danish dementia gene BRI2. BRI3 interacts with the Amyloid Precursor Protein, APP, and serves as an endogenous negative regulator of Abeta production (Matsuda et al. 2009).
  Example: BRI3 BP of Homo sapiens
  Substrates: calcium(2+), potassium(1+)
  Protein: BRI3BP (Q8WY22) - BRI3-binding protein - Homo sapiens (Human) - 5 TMS - Mitochondrion outer membrane / Multi-pass membrane protein

1.A.74.3.1  Uncharacterized protein of 234 aas and 5 TMSs
  Example: UP of Tetraodon nigroviridis (Spotted green pufferfish) (Chelonodon nigroviridis)
  Protein: H3D9P2 - Uncharacterized protein - Tetraodon nigroviridis (Spotted green pufferfish) - 5 TMS